EC 3.4.24.B24: L-alanine-D-glutamate endopeptidase (BRENDA)
Reaction: endohydrolysis of the linkage of L-alanine-D-glutamic acid in the stem of a peptidoglycan
Class: Hydrolases > Acting on peptide bonds (peptidases) > Metalloendopeptidases
Synonyms: CwlK, L,D-endopeptidase, L-alanoyl-D-glutamate endopeptidase, L-alanoyl-D-glutamate peptidase, Peptidoglycan hydrolase, peptidoglycan L-alanyl-D-glutamate endopeptidase cwIK, Ply500, YcdD

Protein in Bacillus subtilis: cwlK (O34360) [Fukushima 2007]
Substrates and products in Bacillus subtilis: the h-deltaCwlK protein hydrolyzes the peptidoglycan of Bacillus subtilis [Fukushima 2007]
Localisation in Bacillus subtilis: membrane [Fukushima 2007]
Post-translational modification in Bacillus subtilis: lipoprotein [Fukushima 2007]
Molecular weight in Bacillus subtilis: 17600 Da (h-deltaCwlK, determined by SDS-PAGE and zymography) [Fukushima 2007]
pH optimum in Bacillus subtilis: 6.5 [Fukushima 2007]
Temperature optimum in Bacillus subtilis: 37 °C [Fukushima 2007]
Cloning in Bacillus subtilis: truncated CwlK fused with a histidine-tag, h-deltaCwlK, is produced in Escherichia coli cells, fusions with the 3xFLAG-tag are constructed [Fukushima 2007]
Purification in Bacillus subtilis: purified on a nickel column [Fukushima 2007]
Names used in Bacillus subtilis: CwlK [Fukushima 2007]; L,D-endopeptidase [Fukushima 2007]; L-alanoyl-D-glutamate peptidase [Fukushima 2007]; Peptidoglycan hydrolase [Fukushima 2007]; peptidoglycan L-alanyl-D-glutamate endopeptidase cwIK [Fukushima 2007]; YcdD [Fukushima 2007]

Protein in Listeria phage A500: Listeria bacteriophage [Korndörfer 2008]
Natural substrates and products in Listeria phage A500: peptidoglycan hydrolysis [Korndörfer 2008]
Metals and ions in Listeria phage A500: Zn2+ [Korndörfer 2008]
Localisation in Listeria phage A500: cell wall (the enzymatically active domain, EAD, is linked to a cell-wall-binding domain, CBD) [Korndörfer 2008]
Molecular weight in Listeria phage A500: 33400 Da [Korndörfer 2008]
Crystal structure in Listeria phage A500: the crystal structure of the enzymatically active domain of Ply500 is solved at 1.8 A resolution [Korndörfer 2008]
Cloning in Listeria phage A500: into the pASK-IBA5 vector for expression of truncated Ply500 fragments, EAD500(1-141), EAD500(1-151), EAD500(1-163), in Escherichia coli JM83 cells [Korndörfer 2008]
Purification in Listeria phage A500: using a streptavidin and a Superdex-75 gel-filtration column [Korndörfer 2008]
Application in Listeria phage A500: biotechnology (bacteriophage peptidoglycan-hydrolyzing enzymes have found several applications in biotechnology and medicine, e.g. for surface-decontamination purposes, for biopreservation of food and feed and as potential topical antimicrobials) [Korndörfer 2008]
Names used in Listeria phage A500: L,D-endopeptidase [Korndörfer 2008]; L-alanoyl-D-glutamate endopeptidase [Korndörfer 2008]; L-alanoyl-D-glutamate peptidase [Korndörfer 2008]; Ply500 [Korndörfer 2008]

Protein in Acinetobacter baumannii: ABUW_2564 (A0A059ZSC3) [Weber 2016]
Substrates and products in Acinetobacter baumannii: Acinetobacter baumannii peptidoglycan + H2O -> ? [Weber 2016]
Function in Acinetobacter baumannii: physiological function (a TagX mutant is unable to secrete Hcp protein) [Weber 2016]
Localisation in Acinetobacter baumannii: membrane (membrane-associated) [Weber 2016]
Variants in Acinetobacter baumannii: D287N (inactive) [Weber 2016]
Subunits in Acinetobacter baumannii: x * 40000, SDS-PAGE, x * 36200, calculated from sequence [Weber 2016]
Cloning in Acinetobacter baumannii: expression in Escherichia coli [Weber 2016]
Names used in Acinetobacter baumannii: CwlK [Weber 2016]; TagX [Weber 2016]

References:
[Korndörfer 2008] Korndörfer, I.P.; Kanitz, A.; Danzer, J.; Zimmer, M.; Loessner, M.J.; Skerra, A. Structural analysis of the L-alanoyl-D-glutamate endopeptidase domain of Listeria bacteriophage endolysin Ply500 reveals a new member of the LAS peptidase family (2008), Acta Crystallogr. Sect. D, D64, 644-650.
[Fukushima 2007] Fukushima, T.; Yao, Y.; Kitajima, T.; Yamamoto, H.; Sekiguchi, J. Characterization of new L,D-endopeptidase gene product CwlK (previous YcdD) that hydrolyzes peptidoglycan in Bacillus subtilis (2007), Mol. Genet. Genomics, 278, 371-383.
[Weber 2016] Weber, B.; Hennon, S.; Wright, M.; Scott, N.; de Berardinis, V.; Foster, L.; Ayala, J.; Adams, M.; Feldman, M. Genetic dissection of the type VI secretion system in Acinetobacter and identification of a novel peptidoglycan hydrolase, TagX, required for its biogenesis (2016), mBio, 7, e01253 .